Formates
Homo sapiens, Comparative Toxicogenomics Database, MeSH D005561

Effects on cell and tissue processes:
- [Methotrexate affects carboxylic acid metabolic process] which results in increased abundance of Formates, in Lymphocytes, Cell Line, Tumor (PMID 36531023)
